Pathway: L-homocysteine biosynthesis
Organism: Acinetobacter baylyi (strain ATCC 33305 / BD413 / ADP1)

Class: Amino-acid biosynthesis

Sub-pathway: L-homocysteine from S-adenosyl-L-homocysteine
Step 1 of 1: Adenosylhomocysteinase, gene ahcY (ACIAD2282), UniProt Q6FA43, EC 3.13.2.1
  S-adenosyl-L-homocysteine + H2O = L-homocysteine + adenosine [RHEA:21708]
  Cofactors: NAD(+)
  Location: Cytoplasm
  Function: May play a key role in the regulation of the intracellular concentration of adenosylhomocysteine.
  Evidence for the pathway: by sequence model
